Type: natural product

Targets:
- A1 receptor [Adora1] (antagonist; pKi 5.1; rat; PMID 8691424)
- A2A receptor [ADORA2A] (antagonist; pKi 4.4; human; PMID 8691424)
- A3 receptor [ADORA3] (antagonist; pKi 5.5; human; PMID 8691424)
- TAS2R31 [TAS2R31] (antagonist; pIC50 5.3; human; PMID 22059530)

Ligand: sakuranetin